Organism: Homo sapiens
Category: Metabolite Pathway / Metabolic

Description:
Betaine is obtained from foods such as wheat, shellfish, spinach, and beets. In the intestine, betaine is metabolized to trimethylamine (TMA) by the gut microbiota (Peptoclostridium acidaminophilum). The toxicity of betaine is due to the formation of TMA and its metabolism to Trimethylamine N-oxide (TMAO) in the liver. TMA is created from betaine via the enzyme betaine reductase in the intestinal microbe, then TMA then enters the bloodstream and is transported to the liver where dimethylaniline monooxygenase [N-oxide-forming] 3 converts TMA to TMAO. TMAO has negative effects on organs such as the heart, kidney and vascular system by contributing to cardiovascular disease, atherosclerosis, endothelial dysfunction and kidney disease.

Proteins:
Solute carrier family 22 member 1 (SLC22A1, O15245); Dimethylaniline monooxygenase [N-oxide-forming] 3 (FMO3, P31513); Thioredoxin (TXN, P10599)

Compounds and other labels in the diagram:
Acetylphosphate; FAD; Liver; Phosphate; Thioredoxin; Thioredoxin disulfide; Trimethylamine; Trimethylamine N-oxide

References:
PMID 29684641, PMID 29126136, PMID 8654418, PMID 9417913, PMID 17531949

Pathway: Betaine Drug Metabolism (SMP0124744, PW126232)